A6/b1 integrin
Type: complex
Organism: Homo sapiens
Identifier: SIGNOR-C164
Members: ITGB1, ITGA6

Targets:
A6/b1 integrin (complex) up-regulates Cell_adhesion (phenotype) (indirect). PMID 25388208
A6/b1 integrin (complex) increases the expression of NANOG (indirect). PMID 18757303
A6/b1 integrin (complex) increases the expression of POU5F1 (indirect). PMID 18757303
A6/b1 integrin (complex) up-regulates the activity of PTK2 (indirect). PMID 15688067
A6/b1 integrin (complex) increases the expression of SOX2 (indirect). PMID 18757303
A6/b1 integrin (complex) increases the expression of TERT (indirect). PMID 18757303
A6/b1 integrin (complex) increases the expression of UTF1 (indirect). PMID 18757303